Category: Three M Syndrome 1
Organism: Homo sapiens
Source: DisGeNet, disease

Members (3):
CCDC8, CUL7, OBSL1